A KEGG ortholog group

## Pathways
Lysosome (map04142)
mTOR signaling pathway (map04150)
Integrated stress response (ISR) signaling pathway (map04156)

## Diseases
Neurodevelopmental disorder with microcephaly (H02461)

## Functional classification
KEGG Orthology (KO) > Brite Hierarchies > Protein families: genetic information processing > Chromosome and associated proteins
KEGG Orthology (KO) > Brite Hierarchies > Protein families: genetic information processing > DNA repair and recombination proteins
Chromosome and associated proteins > Eukaryotic type > Chromatin remodeling factors > ASTRA complex
DNA repair and recombination proteins > Eukaryotic type > Check point factors > Triple T complex

The ortholog described above: TELO2-interacting protein 1
KEGG ortholog K20403
Symbol: TTI1

## Genes in model organisms
Homo sapiens (human): TTI1
Mus musculus (house mouse): Tti1
Drosophila melanogaster (fruit fly): Tti1
Caenorhabditis elegans (nematode): R10H10.7
Saccharomyces cerevisiae (budding yeast): TTI1
Arabidopsis thaliana (thale cress): AT1G79190
Rattus norvegicus (rat): Tti1
Danio rerio (zebrafish): tti1
Schizosaccharomyces pombe (fission yeast): tti1
Oryza sativa japonica (Japanese rice): 4349490

## References
Kaizuka T et al. Tti1 and Tel2 are critical factors in mammalian target of rapamycin complex assembly. J Biol Chem 285:20109-16 (2010) doi:10.1074/jbc.M110.121699
